Organism: Homo sapiens

Regulation collected from pathway and interaction resources:
E2F4 (Transcription factor E2F4) regulates transcription of [this gene product] [HTRIdb; PMID 17531812]
hsa-miR-196a-5p targets the mRNA of [this gene product] [miRTarBase, miRecords; PMID 15105502, 19418581]
hsa-miR-520a targets the mRNA of [this gene product] [miRTarBase; PMID 27748920]

Intercellular roles and location: intracellular

Target: HOXD8
Identifier: P13378
Protein name: Homeobox protein Hox-D8